Targeting the Transnitrosylation Cascade Provides a Novel Therapeutic Strategy for Alzheimer’s Disease
Targeting the Transnitrosylation Cascade Provides a Novel Therapeutic Strategy for Alzheimer’s Disease. Yi Liu, et al. Neurosci Bull. 2021 Sep;37(9):1373-1376. PMC8423924, F1

Schematic of Aβ-induced synaptic impairments in AD. Left panel, an increase in NO as a result of toxic Aβ and/or an oxidized milieu leads to SNO-Uch-L1 formation and inhibition of Uch-L1 activity. This altered Uch-L1 activity promotes Aβ production/oligomerization as well as downregulation of the PKA/CREB pathway, resulting in synaptic impairments. Middle panel, Aβ oligomers in turn induce NO generation which then activates the Uch-L1/Cdk5/Drp1 transnitrosylation cascade, leading to mitochondrial dysfunction and synaptic impairments. Right panel, the resulting mitochondrial dysfunction promotes further ROS production and an oxidizing environment, where increased NO generation triggers the transnitrosylation cascade and further disrupts mitochondrial function. Together, this form a vicious cycle where Aβ triggers increased NO production resulting in the Uch-L1/Cdk5/Drp1 transnitrosylation cascade leading to mitochondrial and synaptic impairments, and at the same time increasing Aβ and ROS production, so the cycle continues.
